SMURF2 acts as a positive regulator of smoothened signaling by ubiquitinating PTCH1, leading to its degradation (Human).
Organism: Homo sapiens
Type: Gene Ontology causal activity model
Gene products: GNAI1, PTCH1, SMO, SMURF2

Activities in causal order:
1. ubiquitin protein ligase activity, enabled by SMURF2 [sequence similarity: GO_REF:0000024]
   input: PTCH1 [GO_REF:0000024]
   part of: ubiquitin-dependent protein catabolic process (part of lysosomal protein catabolic process (part of positive regulation of smoothened signaling pathway)) [GO_REF:0000024]
   directly negatively regulates (-) step 2 (PTCH1 intramembrane lipid carrier activity) [sequence similarity: GO_REF:0000024]

2. intramembrane lipid carrier activity, enabled by PTCH1 [direct assay: PMID 37611095]
   cholesterol (located in external side of plasma membrane) => cholesterol (located in cytoplasmic side of plasma membrane) [PMID 37611095]
   occurs in: non-motile cilium membrane [GO_REF:0000024]
   part of: negative regulation of smoothened signaling pathway [PMID 37611095]
   removes input for (-) step 3 (SMO G protein-coupled receptor activity) [direct assay: PMID 37611095]

3. G protein-coupled receptor activity, enabled by SMO [direct assay: PMID 31168089]
   input: GNAI1 [PMID 31168089]
   occurs in: non-motile cilium membrane [PMID 22072986]
   part of: smoothened signaling pathway [PMID 31168089]
   small-molecule activator (+): cholesterol (located in external side of plasma membrane)
Other statements:
- external side of plasma membrane